Regulatory mechanisms of lactate in tumor angiogenesis
Developments in the study of the role of lactate metabolism in the genesis and progression of thyroid cancer. Lei Shi, et al. Front Cell Dev Biol. 2025;13(NA). PMC12411480, F4

Regulatory mechanisms of lactate in tumor angiogenesis. (A) Hypoxia-induced angiogenic pathway: In the tumor microenvironment, lactate accumulation leads to a decrease in pH, which in turn leads to an insufficient supply of oxygen. Under hypoxia, PHDs activity is inhibited, HIF-1α is stabilized and forms a complex with HIF-1β. This complex binds to the HRE in the promoter region of the VEGF gene and promotes VEGF transcription, thereby inducing angiogenesis. (B) GPR81-mediated signaling pathway: Lactate acts as an endogenous ligand that binds to GPR81 and activates downstream signaling. GPR81 activation inhibits adenylyl cyclase (AC) activity, which decreases cAMP levels and thus inhibits PKA activity. This promotes phosphorylation of CREB, which binds to the CRE in the promoter region of the VEGF gene and recruits transcriptional cofactors to promote VEGF transcription, thereby inducing angiogenesis

Candidate Homo sapiens genes, from OCR of the figure and alias matching: HIF1A, EPAS1, HIF3A, ARNT, ARNT2, BMAL1, VEGFA, VEGFB, VEGFC, VEGFD, PGF, HCAR1, PRKAR1A, PRKAR1B, PRKAR2A, PRKAR2B, PRKACA, PRKACB, PRKACG, FGFR3, ATP8A2, CREB1, CREB3, CREB5, CREB3L1, CREB3L2, CREB3L3, CREB3L4, CREM, ATF1, ATF2, CAMP
